Activation, estrogen receptor alpha leads to persistent vaginal cornification via increased kisspeptin release
Adverse outcome pathway 623, AOP-Wiki. Short name: Activation, ERα leads to persistent vaginal cornification via increased kisspeptin

Abstract:
Estrogen receptor alpha (ERa) is a nuclear transcription factor involved in regulation of many physiological processes in mammals. Binding by estrogen induces the transcription of target genes. Here we focus on the role of ERa in the hypothalamus- pituitary-gonadal (HPG) axis involved in reproductive development and puberty through activation of kisspeptin. For an overview of the role of various hormones in initiating puberty, as well as some common disorders from disruption of hormone signalling in humans, see Howard (2021).
Kisspeptin is a key signalling neuropeptide hormone in mammals. Positive feedback for kisspeptin production is due to increased levels of estrogen binding to Estrogen Receptor Alpha (ERa) receptors in neurons from the anteroventral periventricular nucleus (AVPV) region of the hypothalamus, while negative feedback for kisspeptin hormone production is due to ERa receptor activation of the neurons from the arcuate nucleus (ARC) region of the hypothalamus (Uenoyama et al. 2021). Kisspeptin signalling is important for prompting hormone production for initiating the development of reproductive organs during puberty in females.
Increased kisspeptin results in increased hypothalamic-pituitary-gonadal hormone signaling by activating increased Gonadotropin-releasing hormone (GnRH) secretion, a peptide hormone produced by the hypothalamus (Hassanein et al. 2024). Increases in GnRH stimulates increased production of gonadotropins via a G-protein, phospholipase C activation, and mitogen-activated protein kinase (MAPK) pathway activation (Hassanein et al. 2024). Luteinizing hormone (LH) and Follicle-stimulating hormone (FSH) are gonadotropins of particular interest because of their roles in regulating gonadal steroid biosynthesis, and are released from the anterior pituitary gland (Howard 2021).
Production of estradiol (E2) by the ovaries has been well-established by the two-cell, two gonadotropin model of steroid biosynthesis (for review see Drummond 2006; Kimura et al. 2007; Palermo 2007; Beevors et al. 2024). Luteinizing hormone stimulates steroid production in theca cells, while follicle-stimulating hormone stimulates steroid production in granulosa cells. Estradiol is a key signalling estrogen hormone in the hypothalamic–pituitary-gonadal (HPG) axis cueing the initiation of development of reproductive organs and puberty in females.
Puberty occurs when reproductive organs mature and hormone levels are altered to transform an individual into one capable of reproduction (for review see Laffan et al. 2018), which includes the estrus cycle in rodents (for review see Miller and Takahashi 2014; Swift et al. 2024). Vaginal cornification occurs in response to increased estradiol during estrus, and is characterized by a keratinized cell layer (Goldman et al. 2007). Persistent vaginal cornification occurs due to a disruption of the estrus cycle resulting in a prolonged estrus period, and a failure to ovulate.
This AOP links ERa activation to persistent vaginal cornification as one of the signs of the adverse outcome precocious puberty, observed in Endocrine Disruptor Screening Program (EDSP) protocol (US EPA 2011, OECD 2025).

Events in order:
1. Molecular initiating event: Activation, estrogen receptor alpha [molecular level]
2. Key event: Increased Kisspeptin levels in anteroventral periventricular nucleus (AVPV) [cellular level]
3. Key event: Increased, secretion of GnRH from hypothalamus [cellular level]
4. Key event: Increase, Gonadotropins concentration in plasma [cellular level]
5. Key event: Increased, estradiol (E2) production in ovaries [tissue level]
6. Key event: Plasma estradiol, increased [cellular level]
7. Adverse outcome: Persistent vaginal cornification [tissue level]

Causal links:
- Activation, estrogen receptor alpha -> Increased Kisspeptin levels in anteroventral periventricular nucleus (AVPV) (adjacent, evidence moderate)
- Increased Kisspeptin levels in anteroventral periventricular nucleus (AVPV) -> Increased, secretion of GnRH from hypothalamus (adjacent, evidence high)
- Increased, secretion of GnRH from hypothalamus -> Increase, Gonadotropins concentration in plasma (adjacent, evidence high)
- Increase, Gonadotropins concentration in plasma -> Increased, estradiol (E2) production in ovaries (adjacent, evidence high)
- Increased, estradiol (E2) production in ovaries -> Plasma estradiol, increased (adjacent, evidence high)
- Plasma estradiol, increased -> Persistent vaginal cornification (adjacent, evidence high)

Taxa (evidence): mammals (moderate)
Life stages: Adult, reproductively mature (moderate), Juvenile (moderate)
Sex: Female (high)

Background:
This AOP was part of an Environmental Protection Agency effort to develop AOPs that establish scientifically supported causal linkages between alternative endpoints measured using new approach methodologies (NAMs) and guideline apical endpoints measured in Tier 1 and Tier 2 test guidelines (U.S. EPA, 2025) employed by the Endocrine Disruptor Screening Program (EDSP). A series of key events that represent significant, measurable, milestones connecting molecular initiation to apical endpoints indicative of adversity were identified based on scientific review articles and empirical studies. Additionally, scientific evidence supporting the causal relationships between each pair of key events was assembled and evaluated. The present effort focused primarily on empirical studies with laboratory rodents and other mammals.

Development strategy:
The scope of the aforementioned EPA project was to develop AOP(s) relevant to apical endpoints observed in the test guidelines, based on mechanisms consistent with empirical studies. The literature used to support this AOP and its constituent pages began with the test guidelines and followed to primary, secondary, and/or tertiary works concerning the relevant underlying biology. KE and KER page creation and re-use was determined using Handbook principles where page re-use was preferred.

Regulatory relevance (Persistent vaginal cornification):
Persistent vaginal cornification is an adverse outcome monitored in Endocrine Disruptor Screening Program (EDSP) protocol (US EPA 1998; OECD 2001).

Overall assessment:
1. Support for Biological Plausibility of Key Event Relationships: Is there a mechanistic relationship between KEup and KEdown consistent with established biological knowledge?
Key Event Relationship (KER) | Level of Support Strong = Extensive understanding of the KER based on extensive previous documentation and broad acceptance. Moderate = Support of the relationship based on empirical studies, with some inference of receptor activation in laboratory mammals from in vitro studies.
Relationship 2665: Activation estrogen receptor alpha leads to increased AVPV kisspeptin | Moderate support. The relationship between activation of estrogen receptor alpha and increased AVPV kisspeptin release is broadly accepted and supported among humans and laboratory mammal data. Activation of estrogen receptor alpha is often studied in vitro, with activation of estrogen receptor alpha inferred in laboratory mammal studies when downstream effects are consistent with in vitro observations. Activation of estrogen receptor alpha can lead to either increase or decrease of AVPV kisspeptin release depending on the stressor and age at exposure. Broadly, stressor exposure can lead to increased AVPV kisspeptin release and subsequent increased hormone levels (Adachi et al. 2007; Clarkson et al. 2008; Tomikawa et al. 2012; Wang et al. 2014), accelerating the response to hormones in the expected direction from estrogen receptor alpha activation to increased AVPV kisspeptin release. Alternatively, neonatal developmental stressor exposure can disrupt the Hypothalamic-Pituitary-Gonadal axis, decreasing AVPV kisspeptin release and subsequently decreasing hormone levels (Bateman and Patisaul 2008; Homma et al. 2009; Navarro et al. 2009; Patisaul et al. 2009; Ichimura et al. 2015a; Ichimura et al. 2015b), dampening response to hormones.
Relationship 3714: Increased AVPV kisspeptin leads to increased GnRH | Strong support. The relationship between increased AVPV kisspeptin and increased GnRH release is broadly accepted and supported among humans and laboratory mammal data.
Relationship 3715: Increased GnRH leads to increased gonadotropins | Strong support. The relationship between increased GnRH release and increased gonadotropins is broadly accepted and supported among humans and laboratory mammal data (i.e., reflects canonical knowledge).
Relationship 3716: Increased gonadotropins leads to increased estradiol production in ovaries | Strong support. The relationship between increased gonadotropins and increased estradiol production in ovaries is broadly accepted and supported among humans and laboratory mammal data (i.e., reflects canonical knowledge).
Relationship 3717: Increased estradiol production in ovaries leads to increased plasma estradiol | Strong support. The relationship between increased estradiol production in ovaries and increased plasma estradiol is broadly accepted and supported among humans and laboratory mammal data and reflects canonical knowledge.
Relationship 3718: Increased plasma estradiol leads to persistent vaginal cornification | Strong support. The relationship between increased plasma estradiol and persistent vaginal cornification is broadly accepted and supported by laboratory mammal data.
Overall | Moderate to Strong support. Extensive understanding of the relationships between events from empirical studies from humans and laboratory mammals, with some inference of estrogen receptor alpha activation from in vitro studies when performing laboratory mammal studies.

Domain of applicability:
Life Stage: Adult, reproductively mature and juveniles.
Sex: Applies to females.
Taxonomic: Primarily studied in humans and laboratory rodents. Plausible for most mammals due to conserved hormone pathways regulating hypothalamus-pituitary-gonadal axis processes. For vertebrates, kisspeptin and kisspeptin receptors are absent from birds; the relationship between estrogen and kisspeptin is also unclear for fish as perhaps compensatory rather than required (Sivalingam et al 2022). GnRH, gonadotropins, and estradiol production in ovaries are widespread among amphibians, reptiles, fish, birds, and mammals (Bondesson et al. 2015; Li et al. 2019; Duan and Allard 2020; Hollander-Cohen et al. 2021; Hanlon et al. 2022; Cruz-Cano et al. 2023). Persistent vaginal cornification primarily studied in laboratory rodents with an estrus cycle.

Essentiality of the key events:
2. Essentiality of Key Events: Are downstream KEs and/or the AO prevented if an upstream KE is blocked?
Key Event (KE) | Level of Support Strong = Direct evidence from specifically designed experimental studies illustrating essentiality and direct relationship between key events.
MIE 1065 Activation estrogen receptor alpha | Strong support. Activation of estrogen receptor alpha leads to increased AVPV kisspeptin. Evidence is available from estrogen compound studies, toxicant studies and gene-knock out studies with in vitro human cell lines and intact laboratory mammals. Best evidence for essentiality for activation of estrogen receptor alpha is the increase from baseline levels of kisspeptin following addition of estrogen compounds. Activation of estrogen receptor alpha can lead to either increase or decrease of AVPV kisspeptin release depending on the stressor and age at exposure.
KE 1985 Increased AVPV kisspeptin | Strong support. Increased AVPV kisspeptin leads to increased GnRH in plasma. Evidence is available from estrogen compound studies, toxicant studies, gene-knock out studies, and ovariectomized animal studies. Best evidence for essentiality for increased AVPV kisspeptin is in stressor studies with observed decreased GnRH hormone levels, and restored GnRH levels from supplemental addition of kisspeptin.
KE 1047 Increased GnRH | Strong support. Increased GnRH leads to increased gonadotropins. Evidence is available from estrogen compound studies, toxicant studies, gene-knock out studies, diet studies and ovariectomized animal studies. Best evidence for essentiality for increased GnRH is in gene-knock out studies in GnRH-null animals failing to increase gonadotropin levels.
KE 2137 Increased Gonadotropins | Strong support. Increased gonadotropins lead to increased estradiol production in ovaries. Evidence is available from hormone addition studies and in vitro studies of ovarian follicles. Best evidence for essentiality for increased gonadotropins is from hormone replacement studies in which addition of LH and FSH are both required to increase the expression of enzymes in the ovary necessary for steroid biosynthesis, leading to increased estradiol levels.
KE 2402 Increased estradiol production in ovaries | Strong support. Increased estradiol production in ovaries leads to increased plasma estradiol. Evidence is available from hormone studies and toxicant studies. Best evidence for essentiality for increased estradiol production is from hormone addition studies in which enzymes in the ovary steroid biosynthesis pathway are increased, leading to increased estradiol levels in plasma. Increased plasma estradiol concentrations can also be mimicked by by birth control pills or hormone replacement therapy, which generally use closely related synthetic compounds.
KE 2294 Plasma estradiol, increased | Strong support. Increased plasma estradiol leads to persistent vaginal cornification. Evidence is available from hormone studies and toxicant studies. Best evidence for essentiality for persistent vaginal cornification is from a myriad of neonatal estrogenization studies from injection of estradiol compounds and resulting persistent vaginal cornification and abnormal estrus cycles.
AO 2306 Persistent vaginal cornification | This is the final event of the AOP.
Overall | Strong support. Direct evidence from empirical studies from laboratory mammals and human cell lines for all key events.

Weight of evidence:
3. Empirical Support for Key Event Relationship: Does empirical evidence support that a change in KEup leads to an appropriate change in KEdown?
Key Event Relationship (KER) | Level of Support Strong = Experimental evidence from exposure to toxicant shows consistent change in both events across taxa and study conditions.
Relationship 2665: Activation estrogen receptor alpha leads to increased AVPV kisspeptin | Strong support. Activation of estrogen receptor alpha leads to increased AVPV kisspeptin. Evidence is available from estrogen compound studies, toxicant studies and gene-knock out studies. Activation of estrogen receptor alpha occurred earlier in the time-course of exposure than increased AVPV kisspeptin, and the concentrations that activated estrogen receptor alpha were equal to or lower than the concentrations that increased AVPV kisspeptin. Therefore, the data support a causal relationship. In some in vivo laboratory mammal studies, activation of estrogen receptor alpha is inferred by kisspeptin response from a stressor known to be an ERa agonist from in vitro studies.
Relationship 3714: Increased AVPV kisspeptin leads to increased GnRH | Strong support. Increased AVPV kisspeptin leads to increased GnRH. Evidence is available from estrogen compound studies, toxicant studies, gene-knock out studies, and ovariectomized animal studies. Increased AVPV kisspeptin occurred earlier in the time-course of exposure than increased GnRH, and the concentrations that increased AVPV kisspeptin were equal to or lower than the concentrations that increased GnRH. Therefore, the data support a causal relationship.
Relationship 3715: Increased GnRH leads to increased gonadotropins | Strong support. Increased GnRH leads to increased gonadotropins. Evidence is available from estrogen compound studies, toxicant studies, gene-knock out studies, diet studies and ovariectomized animal studies. Increased GnRH occurred earlier in the time-course of exposure than increased gonadotropins, and the concentrations that increased GnRH were equal to or lower than the concentrations that increased gonadotropins. Therefore, the data support a causal relationship.
Relationship 3716: Increased gonadotropins leads to increased estradiol production in ovaries | Strong support. Increased gonadotropins leads to increased estradiol production in ovaries. Evidence is available from hormone addition studies and in vitro studies of ovarian follicles. Increased gonadotropins occurred earlier in the time-course of exposure than increased estradiol production in ovaries, and the concentrations that increased gonadotropins were equal to or lower than the concentrations that increased estradiol production in ovaries. Therefore, the data support a causal relationship.
Relationship 3717: Increased estradiol production in ovaries leads to increased plasma estradiol | Strong support. Increased estradiol production in ovaries leads to increased plasma estradiol. Evidence is available from hormone studies and toxicant studies. Increased estradiol production in ovaries occurred earlier in the time-course of exposure than increased plasma estradiol, and the concentrations that increased estradiol production in ovaries were equal to or lower than the concentrations that increased plasma estradiol. Therefore, the data support a causal relationship.
Relationship 3718: Increased plasma estradiol leads to persistent vaginal cornification | Strong support. Increased plasma estradiol leads to persistent vaginal cornification. Evidence is available from hormone studies and toxicant studies. Increased plasma estradiol occurred earlier in the time-course of exposure than persistent vaginal cornification, and the concentrations that increased plasma estradiol were equal to or lower than the concentrations that led to persistent vaginal cornification. Therefore, the data support a causal relationship.
Overall | Strong support. Evidence from empirical studies, including frequent testing in laboratory mammals, shows consistent relationships between upstream and downstream events, with upstream events occurring earlier in the time-course of exposure and at equal or lower concentrations than downstream events, supporting causal relationships.

Known modulating factors:
Modulating Factor (MF) | Influence or Outcome | KER(s) involved
| |

References:
Adachi S, Yamada S, Takatsu Y, Matsui H, Kinoshita M, Takase K, Sugiura H, Ohtaki T, Matsumoto H, Uenoyama Y, Tsukamura H, Inoue K, Maeda K. 2007. Involvement of anteroventral periventricular metastin/kisspeptin neurons in estrogen positive feedback action on luteinizing hormone release in female rats. Journal of Reproduction and Development 53(2): 367-378.
Bateman HL, Patisaul HB. 2008. Disrupted female reproductive physiology following neonatal exposure to phytoestrogens or estrogen specific ligands is associated with decreased GnRH activation and kisspeptin fiber density in the hypothalamus. Neurotoxicology 29(6): 988-997.
Beevors LI, Sundar S, Foster PA. 2024. Steroid metabolism and hormonal dynamics in normal and malignant ovaries. Essays in Biochemistry 68(4): 491-507.
Bondesson M, Hao R, Lin CY, Williams C, Gustafsson JA. 2015. Estrogen receptor signaling during vertebrate development. Biochimica et Biophysica Acta 1849(2): 142-151.
Clarkson J, d’Anglemont de Tassigny X, Moreno AS, Colledge WH, Herbison AE. 2008. Kisspeptin–GPR54 signaling is essential for preovulatory gonadotropin-releasing hormone neuron activation and the luteinizing hormone surge. Journal of Neuroscience 28(35): 8691–8697.
Cruz-Cano NB, Sanchez-Rivera UA, Alvarez-Rodriguez C, Cardenas-Leon M, Martinez-Torres M. 2023. Sex steroid receptors in the ovarian follicles of the lizard Sceloporus torquatus. Zygote. 31(4): 386-392.
Drummond AE. 2006. The role of steroids in follicular growth. Reproductive Biology and Endocrinology 4:16.
Duan C, Allard J. 2020. Gonadotropin-releasing hormone neuron development in vertebrates. General and Comparative Endocrinology. 292: 113465.
Goldman JM, Murr AS and Cooper RL. 2007. The rodent estrous cycle: characterization of vaginal cytology and its utility in toxicological studies. Birth Defects Research (Part B) 80: 84-97.
Hanlon C, Ziezold CJ, Bedecarrats GY. 2022. The Diverse Roles of 17β-Estradiol in Non-Gonadal Tissues and Its Consequential Impact on Reproduction in Laying and Broiler Breeder Hens. Frontiers in Physiology 13: 942790.
Hassanein, E.M., Szelenyi, Z., Szenci, O. 2024. Gonadotropin-Releasing Hormone (GnRH) and Its Agonists in Bovine Reproduction I: Structure, Biosynthesis, Physiological Effects, and Its Role in Estrous Synchronization. Animals 14: 1473.
Hollander-Cohen L, Golan M, Levavi-Sivan B. 2021. Differential Regulation of Gonadotropins as Revealed by Transcriptomes of Distinct LH and FSH Cells of Fish Pituitary. International Journal of Molecular Sciences 22(12): 6478.
Homma T, Sakakibara M, Yamada S, Kinoshita M, Iwata K, Tomikawa J, Kanazawa T, Matsui H, Takatsu Y, Ohtaki T, Matsumoto H, Uenoyama Y, Maeda K, Tsukamura H. 2009. Significance of neonatal testicular sex steroids to defeminize anteroventral periventricular kisspeptin neurons and the GnRH/LH surge system in male rats. Biology of Reproduction 81(6): 1216-25.
Howard SR. 2021. Interpretation of reproductive hormones before, during and after the pubertal transition—identifying health and disordered puberty. Clinical Endocrinology 95: 702-715.
Ichimura R, Takahashi M, Morikawa T, Inoue K, Maeda J, Usuda K, Yokosuka M, Watanabe G, Yoshida M. 2015a. Prior attenuation of KiSS1/GPR54 signaling in the anteroventral periventricular nucleus is a trigger for the delayed effect induced by neonatal exposure to 17alpha-ethynylestradiol in female rats. Reproductive Toxicology 51: 145-156.
Ichimura R, Takahashi M, Morikawa T, Inoue K, Kuwata K, Usuda K, Yokosuka M, Watanabe G, Yoshida M. 2015b. The Critical Hormone-Sensitive Window for the Development of Delayed Effects Extends to 10 Days after Birth in Female Rats Postnatally Exposed to 17alpha-Ethynylestradiol. Biology of Reproduction 93(2): 32.
Kimura S, Matsumoto T, Matsuyama R, Shiina H, Sato T, Takeyama K, Kato S. 2007. Androgen receptor function in folliculogenesis and its clinical implication in premature ovarian failure. Trends in Endocrinology and Metabolism 18(5): 183-189.
Laffan, S.B., Lorraine M. Posobiec, L.M., Jenny E. Uhl, J.E., and Vidal, J.D. 2018. Species Comparison of Postnatal Development of the Female Reproductive System. Birth Defects Research 110(3): 163-189.
Li M, Sun L, Wang D. 2019. Roles of estrogens in fish sexual plasticity and sex differentiation. General and Comparative Endocrinology 277: 9-16.
Miller, B.H. and Takahashi, J.S. 2014. Central circadian control of female reproductive function. Frontiers in Endocrinology 4(1): 195.
Navarro VM, Sánchez-Garrido MA, Castellano JM, Roa J, García-Galiano D, Pineda R, Aguilar E, Pinilla L, Tena-Sempere M. 2009. Persistent impairment of hypothalamic KiSS-1 system after exposures to estrogenic compounds at critical periods of brain sex differentiation. Endocrinology. 150(5): 2359-2367.
Organisation for Economic Co-operation and Development. 2025. Test No. 443: Extended One-Generation Reproductive Toxicity Study, OECD Guidelines for the Testing of Chemicals, Section 4, OECD Publishing, Paris. https:// https://www.oecd.org/en/publications/test-no-443-extended-one-generation-reproductive-toxicity-study_9789264185371-en.html (retrieved 11 Dec 2025)
Palermo R. 2007. Differential actions of FSH and LH during folliculogenesis. Reproductive BioMedicine Online 15(3): 326-337.
Patisaul HB, Todd KL, Mickens JA, Adewale HB. 2009. Impact of neonatal exposure to the ERalpha agonist PPT, bisphenol-A or phytoestrogens on hypothalamic kisspeptin fiber density in male and female rats. Neurotoxicology. 30(3): 350-357.
Sivalingam M, Ogawa S, Trudeau VL, Parhar IS. 2022. Conserved functions of hypothalamic kisspeptin in vertebrates. General and Comparative Endocrinology 317: 113973.
Swift, K.M., Gary, N.C., and Urbanczyk, P.J. 2024. On the basis of sex and sleep: the influence of the estrous cycle and sex on sleep-wake behavior. Frontiers in Neuroscience 18:1426189.
Tomikawa J, Uenoyama Y, Ozawa M, Fukanuma T, Takase K, Goto T, Abe H, Ieda N, Minabe S, Deura C, Inoue N, Sanbo M, Tomita K, Hirabayashi M, Tanaka S, Imamura T, Okamura H, Maeda K, Tsukamura H. 2012. Epigenetic regulation of Kiss1 gene expression mediating estrogen-positive feedback action in the mouse brain. Proceedings of the National Academy of Science 109(20): E1294-E1301.
Uenoyama, Y., Inoue, N., Nakamura, S., and Tsukamura, H. Kisspeptin Neurons and Estrogen–Estrogen Receptor α Signaling: Unraveling the Mystery of Steroid Feedback System Regulating Mammalian Reproduction. 2021. International Journal of Molecular Sciences 22(17): 9229.
U.S. Environmental Protection Agency. 2025. EDSP Test Guidelines and Guidance Document. https://www.epa.gov/test-guidelines-pesticides-and-toxic-substances/edsp-test-guidelines-and-guidance-document (retrieved 25 July 2025).
U.S. Environmental Protection Agency (EPA), Office of Chemical Safety and Pollution Prevention. 2011. OCSPP test guideline 890.1600: Uterotrophic assay (EPA 740-C-09-0010). https://www.epa.gov/sites/default/files/2015-07/documents/final_890.1600_uterotrophic_assay_sep_9.22.11.pdf (retrieved 11 December 2025)
Wang X, Chang F, Bai Y, Chen F, Zhang J, Chen L. 2014. Bisphenol A enhances kisspeptin neurons in anteroventral periventricular nucleus of female mice. Journal of Endocrinology 28(35): 201-213.